CusSR Two-Component Signal Transduction System

Organism: Escherichia coli K-12 MG1655
Source: EcoCyc 27.1

Identifier: PWY0-1512
Pathway class: Signal transduction pathways
Evidence: experimental
References: PMID 12366850, 31586033, 15773991, 11399769, 11283292

Summary:
Copper is both an essential nutrient and a toxic substance and thus E. coli K-12 has evolved several pathways (both chromosomal and plasmid-borne) to control intra-cellular copper availability. One of these is the chromosomally encoded Cus system which includes a tripartite transporter (CusCFBA) that functions in copper and silver extrusion [PMID 11004187, 11283292]. CusSR is the two-component system which activates expression of the CusCFBA operon in response to elevated copper and silver concentrations. The Cus system appears to be important in anaerobic growth and under conditions of extreme copper stress [PMID 11399769]. Under aerobic conditions CusSR induces the protein repair system MsrPQ to protect copper-trafficking proteins, including components of the CusCFBA efflux pump, from methionine oxidation [PMID 35816552]. 

Typically, two component systems comprise a membrane associated sensor kinase which autophosphorylates in response to an environmental signal and transfers a phosphoryl group to a cytoplasmic response regulator which thus activated, effects a response. The CusSR two-component system comprises CusS - the membrane associated sensor kinase and CusR - the cytoplasmic transcriptional activator. CusS senses increased periplasmic silver and copper concentration [PMID 24948475, 27583660, 30530842] and is required for the Ag(I) and Cu(I) dependent upregulation of the cusCFBA operon [PMID 11399769, 22348296]. Autophosphorylation of the purifed cytoplasmic domain of CusS and subsequent transfer of the phosphoryl group to its cognate response regulator - the transcription factor CusR, has been demonstrated in vitro [PMID 15522865].

CusSR signal transduction has been studied at the single molecule level; upon copper stress CusR interacts with a free mobile state of CusS; this interaction takes place as soon as CusS binds copper and before ATP binding and autophosphorylation [PMID 32467170].

Reactions in order:
1. CusS-N-phospho-L-histidine [inner membrane (sensu Gram-negative Bacteria)] + DNA-binding transcriptional activator CusR [cytosol] => DNA-binding transcriptional activator CusR-phosphorylated [cytosol] + sensor histidine kinase CusS [inner membrane (sensu Gram-negative Bacteria)] (EC 2.7.99; RXN0-6464)
   no enzyme is linked to this step in the database
2. ATP [in] + sensor histidine kinase CusS [membrane] => CusS-N-phospho-L-histidine [membrane] + ADP [in] (EC 2.7.13.1; RXN0-6462; location: inner membrane (sensu Gram-negative Bacteria))
   no enzyme is linked to this step in the database

Genes (2): cusS, cusR
